Organism: Homo sapiens

Receptors in cell-cell communication lists:
IL17RA (Interleukin-17 receptor A): listed by Kirouac 2010

Ligand: interleukin 17 (IL17)